gak (ZFIN:ZDB-GENE-041210-358)
Organism: Danio rerio
Type: Gene Ontology causal activity model

Other statements:
- gak (located in cytosol) [direct assay: PMID 20082716]
- gak (located in perinuclear region of cytoplasm) [direct assay: PMID 20082716]